EC 3.4.21.94: proprotein convertase 2 (BRENDA) (part 1 of 2)

Steiner, D.F.; Smeekens, S.P.; Ohagi, S.; Chan, S.J. The new enzymology of precursor processing endoproteases (1992), J. Biol. Chem., 267, 23435-23438.
Organisms: Homo sapiens
Substrates and products: Proinsulin + H2O -> Insulin + ? (selective cleavage only at the C peptide-A chain junction)
Source tissue: insulinoma cell
pH optimum: 5.5

Seidah, N.G.; Chretien, M. Pro-protein convertases of subtilisin/kexin family (1994), Methods Enzymol., 244, 175-188.
Organisms: Homo sapiens
Natural substrates and products: processing of precursors that are routed toward secretory granules
Substrates and products: cleavage specificity, cleaves precursors both at specific single and pairs of basic residues, not: prorenin, prosomatostatin; Pro-opiomelanocortin + H2O -> Opiomelanocortin + ? (from mouse and pig); prodynorphin + H2O -> dynorphin + ? (rat); prodynorphin + H2O -> dynorphin + ? (cleavage at a single Arg residue); prodynorphin + H2O -> dynorphin + ? (at a bond in which P2 is Thr); Proenkephalin + H2O -> Enkephalin + ? (human)
Source tissue: distribution in tissues

Rouille, Y.; Westermark, G.; Martin, S.K.; Steiner, D.F. Proglucagon is processed to glucagon by prohormone convertase PC2 in alpha TC1-6 cells (1994), Proc. Natl. Acad. Sci. USA, 91, 3242-3246.
Organisms: Mammalia
Natural substrates and products: present on secretory pathway of neuroendocrine cells; Proglucagon + H2O -> ? (key endoprotease responsible for proglucagon processing in cells with the alpha-cell phenotype)
Substrates and products: Proglucagon + H2O -> Glucagon + ? (dibasic cleavage sites)
Source tissue: pancreatic alpha cell (normal and alphaTC1-6)

Smeekens, S.P.; Steiner, D.F. Identification of a human insulinoma cDNA encoding a novel mammalian protein structurally related to the yeast dibasic processing protease Kex2 (1990), J. Biol. Chem., 265, 2997-3000.
Organisms: Homo sapiens
Source tissue: insulinoma cell

Cornwall, G.A.; Cameron, A.; Lindberg, I.; Hardy, D.M.; Cormier, N.; Hsia, N. The cystatin-related epididymal spermatogenic protein inhibits the serine protease prohormone convertase 2 (2003), Endocrinology, 144, 901-908.
Organisms: Mus musculus
Protein: mouse, strain CD-1
Substrates and products: pGlu-Arg-Thr-Lys-Arg-4-methylcoumarin 7-amide + H2O -> pGlu-Arg-Thr-Lys-Arg + 7-amino-4-methylcoumarin
Inhibitors (-): cystatin-related epidiymal spermatogenic protein (competitive inhibitor)
Ki: 0.000025 mM for cystatin-related epidiymal spermatogenic protein (pH 5.0, 25°C)

Johanning, K.; Juliano, M.A.; Juliano, L.; Lazure, C.; Lamango, N.S.; Steiner, D.F.; Lindberg, I. Specificity of prohormone convertase 2 on proenkephalin and proenkephalin-related substrates (1998), J. Biol. Chem., 273, 22672-22680.
Organisms: Mus musculus
Protein: mouse
Natural substrates and products: proenkephalin + H2O -> opioid-active enkephalin + ? (cleaves prohormones and proneuropeptides from inactive large precursors to generate activre peptide for extracellular release)
Substrates and products: 2-aminobenzoyl-LPSDEEGESYKEVPEMEKRYGGFMQ-N-(2,4-dinitrophenyl)ethylenediamine + H2O -> 2-aminobenzoyl-LPSDEEGESYKEVPEMEKR + YGGFMQ-N-(2,4-dinitrophenyl)ethylenediamine; 2-aminobenzoyl-Tyr-Gly-Gly-Phe-Met-Arg-Arg-Val-Gly-Arg-Pro-Glu-N-(2,4-dinitrophenyl)ethylenediamine + H2O -> ?; 2-aminobenzoyl-Val-Pro-Arg-Met-Glu-Lys-Arg-Tyr-Gly-Gly-Phe-Met-Gln-N-(2,4-dinitrophenyl)ethylenediamine + H2O -> ?; Ac-Arg-Phe-Ala-Arg-4-methylcoumarin 7-amide + H2O -> Ac-Arg-Phe-Ala-Arg + 7-amino-4-methylcoumarin; Ac-Arg-Pro-Lys-Arg-4-methylcoumarin 7-amide + H2O -> Ac-Arg-Pro-Lys-Arg + 7-amino-4-methylcoumarin; Ac-Lys-Ser-Lys-Arg-4-methylcoumarin 7-amide + H2O -> Ac-Lys-Ser-Lys-Arg + 7-amino-4-methylcoumarin; Ac-Orn-Ser-Lys-Arg-4-methylcoumarin 7-amide + H2O -> Ac-Orn-Ser-Lys-Arg + 7-amino-4-methylcoumarin; Boc-Gly-Arg-Arg-4-methylcoumarin 7-amide + H2O -> Boc-Gly-Arg-Arg + 7-amino-4-methylcoumarin; Boc-Gly-Lys-Arg-4-methylcoumarin 7-amide + H2O -> Boc-Gly-Lys-Arg + 7-amino-4-methylcoumarin; Boc-Val-Pro-Arg-4-methylcoumarin 7-amide + H2O -> Boc-Val-Pro-Arg + 7-amino-4-methylcoumarin; CBZ-Arg-Ser-Lys-Arg-4-methylcoumarin 7-amide + H2O -> CBZ-Arg-Ser-Lys-Arg + 7-amino-4-methylcoumarin; prefers Arg at positions P4 and P5 in peptide B IQ substrates, Boc-Val-Leu-Lys-4-methylcoumarin 7-amide is no substrate; pGlu-Arg-Thr-Lys-Arg-4-methylcoumarin 7-amide + H2O -> pGlu-Arg-Thr-Lys-Arg + 7-amino-4-methylcoumarin; proenkephalin + H2O -> opioid-active enkephalin + ?
KM: 0.11 mM for CBZ-Arg-Ser-Lys-Arg-4-methylcoumarin 7-amide (pH 5.0, 37°C); 0.14 mM for Ac-Lys-Ser-Lys-Arg-4-methylcoumarin 7-amide (pH 5.0, 37°C); 0.26 mM for Ac-Arg-Pro-Lys-Arg-4-methylcoumarin 7-amide (pH 5.0, 37°C); 0.27 mM for Ac-Arg-Phe-Ala-Arg-4-methylcoumarin 7-amide (pH 5.0, 37°C); 0.33 mM for Ac-Orn-Ser-Lys-Arg-4-methylcoumarin 7-amide (pH 5.0, 37°C); 0.44 mM for Boc-Gly-Lys-Arg-4-methylcoumarin 7-amide (pH 5.0, 37°C); 0.51 mM for Boc-Gly-Arg-Arg-4-methylcoumarin 7-amide (pH 5.0, 37°C); 1.3 mM for Boc-Val-Pro-Arg-4-methylcoumarin 7-amide (pH 5.0, 37°C)
kcat: 0.6 s-1 for Ac-Arg-Phe-Ala-Arg-4-methylcoumarin 7-amide (pH 5.0, 37°C); 1.2 s-1 for Boc-Gly-Lys-Arg-4-methylcoumarin 7-amide (pH 5.0, 37°C); 1.8 s-1 for Boc-Gly-Arg-Arg-4-methylcoumarin 7-amide (pH 5.0, 37°C); 34.2 s-1 for pGlu-Arg-Thr-Lys-Arg-4-methylcoumarin 7-amide (pH 5.0, 37°C); 34.2 s-1 for CBZ-Arg-Ser-Lys-Arg-4-methylcoumarin 7-amide (pH 5.0, 37°C); 39.6 s-1 for Ac-Orn-Ser-Lys-Arg-4-methylcoumarin 7-amide (pH 5.0, 37°C); 43.8 s-1 for Ac-Lys-Ser-Lys-Arg-4-methylcoumarin 7-amide (pH 5.0, 37°C); 99 s-1 for Ac-Arg-Pro-Lys-Arg-4-methylcoumarin 7-amide (pH 5.0, 37°C)
Cloning: overexpressed in Chinese hamster ovary cells supertransfected with rat cDNA
Purification: recombinant enzyme

Day, R.; Lazure, C.; Basak, A.; Boudreault, A.; Limperis, P.; Dong, W.; Lindberg, I. Prodynorphin processing by proprotein convertase 2. Cleavage at single basic residues and enhanced processing in the presence of carboxypeptidase activity (1998), J. Biol. Chem., 273, 829-836.
Organisms: Mus musculus, Rattus norvegicus
Protein: mouse [Mus musculus]; rat, Sprague-Dawley [Rattus norvegicus]
Substrates and products: Cbz-Arg-Ser-Lys-Arg-aminomethylcoumarin + H2O -> ? [Mus musculus]; dynorphin A 1-17 + H2O -> ? [Mus musculus]; dynorphin AB 1-32 + H2O -> ? [Mus musculus]; leumorphin + H2O -> ? [Mus musculus]; prodynorphin + H2O -> dynorphin A 1-17 + dynorphin B 1-13 + alpha-neo-endorphin + C-peptide + dynorphin A 1-8 + ? [Mus musculus]
KM: 0.032 mM for pGlu-Arg-Thr-Lys-Arg-methylcoumarin amide (pH 5.0, 37°C) [Mus musculus]; 0.077 mM for leumorphin (pH 5.0, 37°C) [Mus musculus]; 0.079 mM for dynorphin A 1-17 (pH 5.0, 37°C) [Mus musculus]; 0.1 mM for dynorphin AB 1-32 (pH 5.0, 37°C) [Mus musculus]
Specific activity: 0.015 µmol/min/mg [Mus musculus]
Thermal stability: 42.5 °C (no significant loss of PC2 activity is observed below 42.5°C) [Mus musculus]
Cloning: overexpressed in Chinese hamster ovary cells supertransfected with rat cDNA 7B2 [Mus musculus]
Purification: recombinant enzyme [Mus musculus]

Apletalina, E.V.; Muller, L.; Lindberg, I. Mutations in the catalytic domain of prohormone convertase 2 result in decreased binding to 7B2 and loss of inhibition with 7B2 C-terminal peptide (2000), J. Biol. Chem., 275, 14667-14677.
Organisms: Mus musculus
Protein: mouse, AtT-20 cells
Natural substrates and products: proenkephalin + H2O -> opioid-active enkephalin + ?
Activators (+): protein 7B2 (pro-PC2 requires interaction with this neuroendocrine-specific protein for its maturation and activation)
Inhibitors (-): 7B2 C-terminal peptide
Molecular weight: 64000 Da (bioactive PC2, Western blot analysis); 66000 Da (Western blot analysis)
pH optimum: 5
pH range: 4-6
Cloning: cDNA construction of PC2 mutants, expressed in CHO/21-kDA 7B2 cells
Purification: wild-type, partially

Li, Q.L.; Naqvi, S.; Shen, X.; Liu, Y.J.; Lindberg, I.; Friedman, T.C. Prohormone convertase 2 enzymatic activity and its regulation in neuro-endocrine cells and tissues (2003), Regul. Pept., 110, 197-205.
Organisms: Homo sapiens, Mus musculus, Rattus norvegicus
Protein: human [Homo sapiens]; mouse, AtT-20 cells [Mus musculus]; rat, Sprague-Dawley [Rattus norvegicus]
Substrates and products: pGlu-Arg-Thr-Lys-Arg-4-methylcoumarin 7-amide + H2O -> pGlu-Arg-Thr-Lys-Arg + 7-amino-4-methylcoumarin [Mus musculus]
Metals and ions: Ca2+ (optimum concentration 2.5 mM) [Homo sapiens]
pH optimum: 5.5 [Homo sapiens]
pH range: 5-8 [Homo sapiens]
Names used: PC2 [Mus musculus, Homo sapiens, Rattus norvegicus]; prohormone convertase 2 [Mus musculus, Homo sapiens, Rattus norvegicus]

Tzimas, G.N.; Chevet, E.; Jenna, S.; Nguyen, D.T.; Khatib, A.M.; Marcus, V.; Zhang, Y.; Chretien, M.; Seidah, N.; Metrakos, P. Abnormal expression and processing of the proprotein convertases PC1 and PC2 in human colorectal liver metastases (2005), BMC Cancer, 5, 149.
Organisms: Homo sapiens
Natural substrates and products: proprotein convertases play a major role in liver metastasis
Source tissue: colonic cancer cell (primary); liver (high expression level of PC2 in normal, unaffected liver); liver cancer cell (metastase originating from colorectal cancer, 2fold reduced expression compared to healthy liver)
Names used: PC2

Marzban, L.; Trigo-Gonzalez, G.; Zhu, X.; Rhodes, C.J.; Halban, P.A.; Steiner, D.F.; Verchere, C.B. Role of beta-cell prohormone convertase (PC)1/3 in processing of pro-islet amyloid polypeptide (2004), Diabetes, 53, 141-148.
Organisms: Mus musculus
Natural substrates and products: pro-islet amyloid polypeptide + H2O -> islet amyloid polypeptide processing intermediate + N-terminal pro-peptide (precursor of IAPP or amylin, the major component of islet amyloid, cleavage at the N-terminus, but not the C-terminus, which would also be required for activation, the complete activation is catalyzed by PC1, EC 3.4.21.93)
Source tissue: B-cell
Cloning: co-expression of PC2 and rat pro-islet amyloid polypeptide, proIAPP, in GH3 cells lacking the enzyme, does not lead to complete cleavage of recombinant proIAPP, but to cleavage of the C-terminal site of proIAPP
Names used: PC2; prohormone convertase 2

Dey, A.; Lipkind, G.M.; Rouille, Y.; Norrbom, C.; Stein, J.; Zhang, C.; Carroll, R.; Steiner, D.F. Significance of prohormone convertase 2, PC2, mediated initial cleavage at the proglucagon interdomain site, Lys70-Arg71, to generate glucagon (2005), Endocrinology, 146, 713-727.
Organisms: Mus musculus
Substrates and products: glicentin1-69 + H2O -> glucagon + glicentin-related polypeptide + GLP-1 (glicentin lacks the signal sequence of proglucagon, residues -20-1, recombinant hamster substrate and murine enzyme co-expressed in rat GH4C1 cells, cleavage at the proglucagon interdomain site Lys70-Arg71-/-, at Lys31-Arg32-/-, and at -/-Lys62-Arg63; product: mature glucagon consists of residues 33-61, glicentin-related polypeptide comprises the C-terminal residues 1-32, GLP-1 is the N-terminal glucagon-like peptide comprising residues 62-69); cleavage site specificity, activity with mutant proglucagon and truncation variants, analysis of importance of substrate domain structure, molecular modeling, overview; proglucagon1-158 + H2O -> glucagon + glicentin-related polypeptide + GLP-1 + IP2/GLP-2 (recombinant hamster substrate and murine enzyme co-expressed in rat GH4C1 cells, cleavage at the proglucagon interdomain site Lys70-Arg71-/-, at Lys31-Arg32-/-, and at -/-Lys62-Arg63; product: mature glucagon consists of residues 33-61, glicentin-related polypeptide comprises the C-terminal residues 1-32, GLP-1 is the N-terminal glucagon-like peptide comprising residues 62-69, IP2/GLP-2 comprises residues 72-158)
Cloning: transient enzyme expression in enzyme-deficient rat GH4C1 cells, co-expression with wild-type and mutant proglucagon, glicentin, and/or glicentin-related polypeptide-glucagon, and oxyntomodulin from hamster, overview
Names used: PC2

Ogiwara, K.; Shinohara, M.; Takahashi, T. Expression of proprotein convertase 2 mRNA in the ovarian follicles of the medaka, Oryzias latipes (2004), Gene, 337, 79-89.
Organisms: Oryzias latipes
Protein: medaka
Reaction and mechanism: release of protein hormones and neuropeptides from their precursors, generally by hydrolysis of -Lys-Arg-/- bonds (the catalytic triad is formed by the conserved residues Asp169, His210, and Ser386)
Source tissue: brain; kidney; oocyte (in small growing follicles); ovarian follicle (small growing ovarian follicles, oocytes); ovary (ovarian follicles)
Post-translational modification: proteolytic modification (enzyme activation by autocatalytic cleavage of the propeptide from the preproenzyme)
Subunits: the preproenzyme consists of a signal peptide, a propeptide for autocatalytic activation, a Kex2-like catalytic domain, and a P-domain
Cloning: DNA and amino acid sequence determination and analysis, the ovarian mRNA is shorter than the mRNA from brain and kidney lacking about 300 bp just before the poly(A)+ tail
Names used: PC2

Kacprzak, M.M.; Than, M.E.; Juliano, L.; Juliano, M.A.; Bode, W.; Lindberg, I. Mutations of the PC2 substrate binding pocket alter enzyme specificity (2005), J. Biol. Chem., 280, 31850-31858.
Organisms: Mus musculus
Substrates and products: peptide B-derived peptides + H2O -> ? (cleavage site specificity of wild-type and mutant PC2, overview); proenkphalin-derived peptide + H2O -> ? (the preferred cleavage site sequence of PC2 is YGGFLKR-/-FAESL)
Metals and ions: Ca2+ (dependent on)
Inhibitors (-): 7B2 CT peptide (potent specific inhibition of PC2)
Ki: inhibition kinetics of wild-type and mutant enzymes
KM: kinetics of wild-type and mutant enzymes
Variants: A322T/S323N (site-directed mutagenesis, the mutant shows unaltered activity, but slightly decreased sensitivity for inhibitor 7B2 CT peptide compared to the wild-type enzyme); D278E (site-directed mutagenesis of the S4/S5 subsite residue, the mutant shows altered substrate preferences, increased activity and reduced sensitivity to inhibitor 7B2 CT peptide compared to the wild-type enzyme); L341W (site-directed mutagenesis of the residue from the far edge of subsite S2', the mutant shows increased activity, and slightly decreased sensitivity for inhibitor 7B2 CT peptide compared to the wild-type enzyme); N356S (site-directed mutagenesis of the distant prime site residue, the mutant shows altered substrate preferences compared to the wild-type enzyme); R281G/E282R (site-directed mutagenesis of the S6 edge residue R281, the mutant shows largely altered substrate preferences and reduced activity compared to the wild-type enzyme); S206K (site-directed mutagenesis of the S1' subsite residue, inactive mutant); S206R (site-directed mutagenesis of the S1' subsite residue, inactive mutant); S380T (site-directed mutagenesis, the mutant shows reduced activity compared to the wild-type enzyme); T271E (site-directed mutagenesis of the residue separating the subsites S3 and S5, the mutant shows increased activity compared to the wild-type enzyme); T271N (site-directed mutagenesis of the residue separating the subsites S3 and S5, the mutant shows unaltered activity, but slightly decreased sensitivity for inhibitor 7B2 CT peptide compared to the wild-type enzyme)
pH optimum: pH optima of mutant enzymes, overview; 5 (wild-type enzyme)
pH range: 4.5-6 (pH profiles of wild-type and mutant enzymes, overview)
Temperature optimum: 37 °C (assay at)
Cloning: expression of wild-type and mutant PC2 in CHO-K1 cells
Purification: recombinant wild-type and mutant PC2 from CHO-K1 cells by adsorption chromatography
Names used: the enzyme belongs to the proprotein protease family of mammalian calcium-dependent serine proteases; PC2; prohormone convertase

Ugleholdt, R.; Poulsen, M.L.; Holst, P.J.; Irminger, J.C.; Orskov, C.; Pedersen, J.; Rosenkilde, M.M.; Zhu, X.; Steiner, D.F.; Holst, J.J. Prohormone convertase 1/3 is essential for processing of the glucose-dependent insulinotropic polypeptide precursor (2006), J. Biol. Chem., 281, 11050-11057.
Organisms: Mus musculus
Natural substrates and products: glucose-dependent insulinotropic polypeptide precursor is no substrate of PC2
Source tissue: alpha-TC1.9 cell (pancreatic alpha-cell line); AtT-20 cell (pituitary gland cell line, low expression level)
Variants: PC2-deficient cells do not show alterations in glucose-dependent insulinotropic polypeptide precursor processing activity
Names used: PC2; prohormone convertase 2

Sanchez, V.C.; Goldstein, J.; Stuart, R.C.; Hovanesian, V.; Huo, L.; Munzberg, H.; Friedman, T.C.; Bjorbaek, C.; Nillni, E.A. Regulation of hypothalamic prohormone convertases 1 and 2 and effects on processing of prothyrotropin-releasing hormone (2004), J. Clin. Invest., 114, 357-369.
Organisms: Rattus norvegicus
Protein: male sprague-dawley rats
Natural substrates and products: prothyrotropin-releasing hormone + H2O -> thyrotropin-releasing hormone + pro-peptide of thyrotropin-releasing hormone (processing and activation of the inactive prohormone is required for regulation of energy balance via leptin, enzyme regulation, overview)
Substrates and products: prothyrotropin-releasing hormone + H2O -> thyrotropin-releasing hormone + pro-peptide of thyrotropin-releasing hormone (processing of the prohormone)
Activators (+): leptin stimulates the PC1 expression via STAT3 acting on the PC2 promoter
Inhibitors (-): starvation reduces the serum levels of leptin which decreases PC1 expression, the effect can be reversed by administration of exogenous leptin
Source tissue: hypothalamus; neuron (hypothalamic)
Cloning: expression of PC2 in human 293T cells, leptin has a stimulatory effect on the PC2 promoter, which is enhanced by co-expression of STAT3, overview
Names used: PC2; prohormone convertase 2

Henrich, S.; Lindberg, I.; Bode, W.; Than, M.E. Proprotein convertase models based on the crystal structures of furin and kexin: explanation of their specificity (2004), J. Mol. Biol., 345, 211-227.
Organisms: Homo sapiens
Reaction and mechanism: release of protein hormones and neuropeptides from their precursors, generally by hydrolysis of -Lys-Arg-/- bonds (active site and substrate binding structure, enzyme-substrate interactions at prime and non-prime subsites)
Subunits: amino acid sequence alignment of soluble ectodomain and active site cleft, domain structures, enzyme structure modeling based on the crystal structures of furin and kexin, overview
Names used: PC2

Tagen, M.B.; Beinfeld, M.C. Recombinant prohormone convertase 1 and 2 cleave purified pro cholecystokinin (CCK) and a synthetic peptide containing CCK 8 Gly Arg Arg and the carboxyl-terminal flanking peptide (2005), Peptides, 26, 2530-2535.
Organisms: Mus musculus
Natural substrates and products: pro-cholecystokinin + H2O -> N-terminal propeptide + C-terminal cholecystokinin 8 Gly Arg Arg peptide + remaining CCK peptide (the substrate is only cleaved in vivo since defolding proteins are required, in vitro the cleavage site is inaccessible for the enzyme; product: peptide product analysis)
Substrates and products: cholecystokinin 8-containing peptide + H2O -> ? (a synthetic peptide substrate containing the CCK 8 Gly Arg Arg peptide sequence, i.e. DYMGWMDF, and the cleavage site of pro-cholecystokinin for its liberation, overview); pro-cholecystokinin + H2O -> N-terminal propeptide + cholecystokinin 58 (the substrate is only cleaved at the CKK 8 peptide in vivo since defolding proteins are required, in vitro the cleavage site is inaccessible for the enzyme; product: peptide product analysis)
Names used: PC2; prohormone convertase 2

Lee, S.N.; Kacprzak, M.M.; Day, R.; Lindberg, I. Processing and trafficking of a prohormone convertase 2 active site mutant (2007), Biochem. Biophys. Res. Commun., 355, 825-829.
Organisms: Mus musculus
Substrates and products: proPC2 + H2O -> mature PC2
Inhibitors (-): decanoyl-Arg-Val-Lys-Arg-chloromethylketone
Variants: S383A (active site mutant, seems to be folded correctly. Is efficiently secreted as the intact zymogen in CHO-K1 cells. Its propeptide can productively insert into the mutated binding pocket without causing misfolding. In AtT-20 cells, mutant S383A is cleaved at the secondary cleavage site within the propeptide. The mutant can not be cleaved by active PC2, so that other proprotein convertases, but not PC2, may be responsible for secondary site processing. This cleavage event is pH-dependent and is inhibited by the proprotein convertase inhibitor decanoyl-Arg-Val-Lys-Arg-chloromethylketone)
Cloning: pcDNA3 plasmid encoding either PC2 wild-type or mutant S383A expressed in CHO-K1/7B2 cells or AtT-20/7B2 cells
Purification: recombinant PC2 wild-type and mutant S383A purified on anion-exchange column and by gel filtration
Names used: PC2; prohormone convertase 2

Portela-Gomes, G.M.; Grimelius, L.; Stridsberg, M. Prohormone convertases 1/3, 2, furin and protein 7B2 (Secretogranin V) in endocrine cells of the human pancreas (2008), Regul. Pept., 146, 117-124.
Organisms: Homo sapiens
Substrates and products: PC2 may be important in insulin and glucagon cells for processing of hormone and other protein precursors
Localisation: cytoplasm
Source tissue: endocrine pancreas (insulin cells and glucagon cells express PC2, few somatostatin cells contain PC2, is absent from pancreatic polypeptide cells. Colocalization of PC2 with PC1/3, furin and 7B2)
Names used: PC2; prohormone convertase 2

Billova, S.; Galanopoulou, A.S.; Seidah, N.G.; Qiu, X.; Kumar, U. Immunohistochemical expression and colocalization of somatostatin, carboxypeptidase-E and prohormone convertases 1 and 2 in rat brain (2007), Neuroscience, 147, 403-418.
Organisms: Rattus norvegicus
Protein: adult male Sprague-Dawley rats
Substrates and products: somatostatin + H2O -> ? (PC2 may function as sorting element for somatostatin for its maturation and processing to appropiate targets)
Localisation: cytoplasm
Source tissue: brain; cerebral cortex (colocalization with somatostatin, carboxypeptidase-E and PC1 in pyramidal and non-pyramidal neurons. PC2 exhibits 30% colocalization with somatostatin and 44% with carboxypeptidase-E); hippocampus (PC2 expressed in all the regions with similar levels); in the striatum, PC2 is uniformly expressed. In addition to neurons, some nerve fibers in striatum are also PC2 positive. PC2 exhibits 19% colocalization with somatostatin and 44% with carboxypeptidase-E in the striatum; neuron (PC2 is confined to neurons of the deeper layer. Interneurons display stronger PC2 expression than projection neurons)
Subunits: x * 75000, proPC2, Western blot analysis. x * 68000, mature PC2, Western blot analysis
Molecular weight: 68000 Da (x * 75000, proPC2, Western blot analysis. x * 68000, mature PC2, Western blot analysis); 75000 Da (x * 75000, proPC2, Western blot analysis. x * 68000, mature PC2, Western blot analysis)
Application: PC2 may be a potential target for the maturation of somatostatin
Names used: PC2; prohormone convertase 2

Marzban, L.; Rhodes, C.J.; Steiner, D.F.; Haataja, L.; Halban, P.A.; Verchere, C.B. Impaired NH2-terminal processing of human proislet amyloid polypeptide by the prohormone convertase PC2 leads to amyloid formation and cell death (2006), Diabetes, 55, 2192-2201.
Organisms: Mus musculus
Substrates and products: proIAPP + H2O -> mature IAPP (enhanced NH(2)-terminal processing of proIAPP by adenoviral expression of PC2, reducing (pro)IAPP-induced cell death in GH3 cells. Overexpression of PC2 in INS-1 beta-cells also enhances NH(2)-terminal processing of proIAPP)
Variants: islets from mice lacking PC2 and with beta-cell expression of human proIAPP develop amyloid associated with beta-cell death during 2-week culture. Rescue of PC2 expression by ex vivo transduction with Ad-PC2 restores NH(2)-terminal processing to mature IAPP and decreases both the extent of amyloid formation and the number of TUNEL-positive cells, and enhances cell survival
Cloning: GH3 cells or INS-1 beta-cells cotransduced with proIAPP and PC2 by adenoviral expression
Application: medicine (defects in processing, sorting, and/or secretion of (pro)IAPP associated with beta-cell dysfunction in type 2 diabetes and insulinomas may result in production and secretion of elevated levels of proIAPP and its NH(2)-terminally unprocessed form, leading to intracellular and/or fibril formation and beta-cell apoptosis. Restoration of intact IAPP processing may be a potential therapeutic approach to prevent or slow (pro)IAPP-induced beta-cell apoptosis and maintain beta-cell mass in type 2 diabetes)
Names used: PC2; prohormone convertase 2

Wideman, R.D.; Covey, S.D.; Webb, G.C.; Drucker, D.J.; Kieffer, T.J. A switch from prohormone convertase (PC)-2 to PC1/3 expression in transplanted alpha-cells is accompanied by differential processing of proglucagon and improved glucose homeostasis in mice (2007), Diabetes, 56, 2744-2752.
Organisms: Mus musculus
Protein: CD-1 mice and C57B/6 mice
Substrates and products: proglucagon + H2O -> glucagon
Source tissue: alpha TC1 cells express PC2, alpha TCdeltaPC2 cells do not express bioactive PC2
Cloning: transplantation of encapsulated PC2-expressing alpha TC-1 cells with PC1/3-expressing alpha TCdeltaPC2 cells in normal mice and low-dose streptozotocin-treated mice
Application: medicine (transplantation of PC2-expressing alpha-cells increases plasma glucagon levels and causes mild fasting hyperglycemia, impairs glucose tolerance, and alpha-cell hypoplasia. PC2-expressing alpha-cells neither prevent streptozotocin-induced hyperglycemia nor increased beta-cell proliferation in the context of type 1 diabetes)
Names used: PC2; prohormone convertase 2

Kitabgi, P. Prohormone convertases differentially process pro-neurotensin/neuromedin N in tissues and cell lines (2006), J. Mol. Med., 84, 628-634.
Organisms: Homo sapiens, Mus musculus, Rattus norvegicus
Substrates and products: pro-neurotensin/neuromedin N + H2O -> neurotensin + neuromedin N [Mus musculus, Homo sapiens, Rattus norvegicus]
Inhibitors (-): stable expression of antisense PC2 mRNA in rMTC 6-23 cells results in a drastic decrease in PC2 protein synthesis by more than 90%, accompanied by a marked reduction in pro-neurotensin/neuromedin N cleavage by more than 80% at sites 2, 3, and 4 [Rattus norvegicus]
Source tissue: brain (PC2 is the most abundant PC in the brain) [Mus musculus, Homo sapiens, Rattus norvegicus]; coloDM320 cell line lacks PC2 expression [Homo sapiens]; present in rMTC 6-23 cells. PC12 cells lack PC2 expression [Rattus norvegicus]; neuroendocrine cell [Mus musculus, Homo sapiens, Rattus norvegicus]; neuron [Mus musculus, Homo sapiens, Rattus norvegicus]
Variants: PC2-/- mice, brain levels of neuromedin N are reduced by more than 50% with a compensatory increase in the levels of large neuromedin N. Processing at site 2 is impaired. 20% reduction in neurotensin levels [Mus musculus]
Cloning: stable transfection of PC2 in PC12 cells [Rattus norvegicus]
Names used: PC2 [Mus musculus, Homo sapiens, Rattus norvegicus]

Pan, H.; Che, F.Y.; Peng, B.; Steiner, D.F.; Pintar, J.E.; Fricker, L.D. The role of prohormone convertase-2 in hypothalamic neuropeptide processing: a quantitative neuropeptidomic study (2006), J. Neurochem., 98, 1763-1777.
Organisms: Mus musculus
Substrates and products: sequences with a Trp, Tyr and/or Pro in the P1' or P2' position, or a basic residue in the P3 position, are preferentially cleaved by PC2
Source tissue: hypothalamus
Variants: approximately one third of peptides found in wild-type mice are not detectable in PC2 knock-out mice, and another third are present at levels ranging from 25 to 75% of wild-type levels
Names used: PC2; prohormone convertase-2

Husson, S.J.; Clynen, E.; Baggerman, G.; Janssen, T.; Schoofs, L. Defective processing of neuropeptide precursors in Caenorhabditis elegans lacking proprotein convertase 2 (KPC-2/EGL-3): mutant analysis by mass spectrometry (2006), J. Neurochem., 98, 1999-2012.
Organisms: Caenorhabditis elegans, Caenorhabditis elegans N2
Protein: variant Bristol [Caenorhabditis elegans, Caenorhabditis elegans N2]
Substrates and products: EGL-3/KPC2 is required for processing of FMRFamide-like peptide precursors and neuropeptide-like protein precursors [Caenorhabditis elegans, Caenorhabditis elegans N2]
Variants: EGL-3/KPC2 mutants, malprocessing of both FMRFamide-like peptide precursors and neuropeptide-like protein precursors [Caenorhabditis elegans]
Names used: EGL-3/KPC2 [Caenorhabditis elegans]

Leak, T.S.; Keene, K.L.; Langefeld, C.D.; Gallagher, C.J.; Mychaleckyj, J.C.; Freedman, B.I.; Bowden, D.W.; Rich, S.S.; Sale, M.M. Association of the proprotein convertase subtilisin/kexin-type 2 (PCSK2) gene with type 2 diabetes in an African American population (2007), Mol. Genet. Metab., 92, 145-150.
Organisms: Homo sapiens
Application: medicine (PCSK2 is a strong functional candidate for type 2 diabetes. Association with type 2 diabetes among four single nucleotide polymorphisms in an African American population. None of the single nucleotide polymorphisms are associated with age at type 2 diabetes diagnosis. A variant in the PCKS2 gene (rs2021785) appears to play a role in susceptibility to type 2 diabetes-end stage renal disease in this African American population)
Names used: PCSK2; proprotein convertase subtilisin/kexin-type 2

Croissandeau, G.; Wahnon, F.; Yashpal, K.; Seidah, N.G.; Coderre, T.J.; Chretien, M.; Mbikay, M. Increased stress-induced analgesia in mice lacking the proneuropeptide convertase PC2 (2006), Neurosci. Lett., 406, 71-75.
Organisms: Mus musculus
Protein: CD-1 genetic background
Variants: in PC2-null mice, basal responses and responses after a cold swim are similar to wild-type mice. After a short forced swim in warm water, PC2-null mice are significantly less responsive to the stimuli than wild-type mice, an indication of increased opioid-mediated stress-induced analgesia. Enhanced analgesia in PC2-null mice may be caused by an accumulation of opioid precursor processing intermediates with potent analgesic effects, or by loss of anti-opioid peptides
Names used: PC2; proneuropeptide convertase 2

Marandi, M.; Mowla, S.J.; Tavallaei, M.; Yaghoobi, M.M.; Jafarnejad, S.M. Proprotein convertases 1 and 2 (PC1 and PC2) are expressed in neurally differentiated rat bone marrow stromal stem cells (BMSCs) (2007), Neurosci. Lett., 420, 198-203.
Organisms: Rattus norvegicus
Source tissue: bone marrow stromal stem cell (PC2 is absent in undifferentiated bone marrow stromal stem cells, its expression is initiated upon the induction of differentiation. PC2 is expressed at a relatively lower level as compared to enzymes functioning in the constitutive pathway)
Names used: PC2; proprotein convertase 2

Kowalska, D.; Liu, J.; Appel, J.R.; Ozawa, A.; Nefzi, A.; Mackin, R.B.; Houghten, R.A.; Lindberg, I. Synthetic small-molecule prohormone convertase 2 inhibitors (2009), Mol. Pharmacol., 75, 617-625.
Organisms: Mus musculus
Substrates and products: pyr-Glu-Arg-Thr-Lys-Arg-7-amido-4-methylcoumarin + H2O -> ?
Inhibitors (-): (2R)-1-[2-[3,5-bis(trifluoromethyl)phenyl]ethyl]-4-[(1R)-2-cyclohexyl-1-[[(2S)-2-[[(2R)-2-(cyclohexylmethyl)piperazin-1-yl]methyl]pyrrolidin-1-yl]methyl]ethyl]-2-(cyclohexylmethyl)piperazine; (2R)-4-((R)-1-cyclohexyl-3-((S)-2-(((R)-2-(cyclohexylmethyl)piperazin-1-yl)methyl)pyrrolidin-1-yl)propan-2-yl)-2-(cyclohexylmethyl)-1-(2-(4-isobutylphenyl)propyl)piperazine; (2R)-4-((R)-1-cyclohexyl-3-((S)-2-(((S)-2-(cyclohexylmethyl)piperazin-1-yl)methyl)pyrrolidin-1-yl)propan-2-yl)-2-(cyclohexylmethyl)-1-(2-(4-isobutylphenyl)propyl)piperazine; (R)-1-((4-tert-butylcyclohexyl)methyl)-4-((R)-1-cyclohexyl-3-((S)-2-(((S)-2-(cyclohexylmethyl)piperazin-1-yl)methyl)pyrrolidin-1-yl)propan-2-yl)-2-(cyclohexylmethyl)piperazine; after screening 38 small-molecule positional scanning libraries against PC2, two promising chemical scaffolds are identified: bicyclic guanidines, and pyrrolidine bis-piperazines. A set of individual compounds is designed from each library and tested against PC2. Pyrrolidine bis-piperazines are irreversible, time-dependent inhibitors of PC2, exhibiting noncompetitive inhibition kinetics; N-((R)-1-((2R,5R)-2,5-bis(4-hydroxybenzyl)-2,3,5,6-tetrahydro-1H-imidazo[1,2-a]imidazol-1-yl)-3-(4-hydroxyphenyl)propan-2-yl)-3-(3,4,5-trimethoxyphenyl)propanamide; N-((R)-1-((2R,5R)-2,5-bis(4-hydroxybenzyl)-2,3,5,6-tetrahydro-1H-imidazo[1,2-a]imidazol-1-yl)-3-(4-methoxyphenyl)propan-2-yl)-3,4-dimethoxybenzamide; N-((R)-1-((2R,5R)-2,5-bis(4-hydroxybenzyl)-2,3,5,6-tetrahydro-1H-imidazo[1,2-a]imidazol-1-yl)-3-(4-methoxyphenyl)propan-2-yl)-3-(3,4-dimethoxyphenyl)propanamide
Ki: 0.00054 mM for (2R)-1-[2-[3,5-bis(trifluoromethyl)phenyl]ethyl]-4-[(1R)-2-cyclohexyl-1-[[(2S)-2-[[(2R)-2-(cyclohexylmethyl)piperazin-1-yl]methyl]pyrrolidin-1-yl]methyl]ethyl]-2-(cyclohexylmethyl)piperazine; 0.00056 mM for (2R)-4-((R)-1-cyclohexyl-3-((S)-2-(((R)-2-(cyclohexylmethyl)piperazin-1-yl)methyl)pyrrolidin-1-yl)propan-2-yl)-2-(cyclohexylmethyl)-1-(2-(4-isobutylphenyl)propyl)piperazine; 0.00059 mM for (R)-1-((4-tert-butylcyclohexyl)methyl)-4-((R)-1-cyclohexyl-3-((S)-2-(((S)-2-(cyclohexylmethyl)piperazin-1-yl)methyl)pyrrolidin-1-yl)propan-2-yl)-2-(cyclohexylmethyl)piperazine; 0.00066 mM for (2R)-4-((R)-1-cyclohexyl-3-((S)-2-(((S)-2-(cyclohexylmethyl)piperazin-1-yl)methyl)pyrrolidin-1-yl)propan-2-yl)-2-(cyclohexylmethyl)-1-(2-(4-isobutylphenyl)propyl)piperazine; 0.0033 mM for N-((R)-1-((2R,5R)-2,5-bis(4-hydroxybenzyl)-2,3,5,6-tetrahydro-1H-imidazo[1,2-a]imidazol-1-yl)-3-(4-methoxyphenyl)propan-2-yl)-3-(3,4-dimethoxyphenyl)propanamide; 0.0036 mM for N-((R)-1-((2R,5R)-2,5-bis(4-hydroxybenzyl)-2,3,5,6-tetrahydro-1H-imidazo[1,2-a]imidazol-1-yl)-3-(4-hydroxyphenyl)propan-2-yl)-3-(3,4,5-trimethoxyphenyl)propanamide; 0.01 mM for N-((R)-1-((2R,5R)-2,5-bis(4-hydroxybenzyl)-2,3,5,6-tetrahydro-1H-imidazo[1,2-a]imidazol-1-yl)-3-(4-methoxyphenyl)propan-2-yl)-3,4-dimethoxybenzamide
pH optimum: 5 (assay at)
Temperature optimum: 37 °C (assay at)
Cloning: recombinant PC2 is expressed in stably transfected CHO cells
Names used: PC2